Organism: Saccharomyces cerevisiae
Source: iPTMnet
Note: the organism is that of the substrates

Substrates (phosphorylation sites) (4):
- EIS1 (Eis1p): S763 (PhosphoGRID); PMID 17563356, 18407956, 19779198, 19795423, 19823750, 20702584, 21177495
- HSP12 (lipid-binding protein HSP12): S24 (PhosphoGRID); S59 (PhosphoGRID); S73 (PhosphoGRID); Y25 (PhosphoGRID); PMID 17287358, 17563356, 18407956, 19779198, 19795423, 19823750, 21177495, 21126336
- PDA1 (pyruvate dehydrogenase (acetyl-transferring) subunit E1 alpha): S313 (PhosphoGRID); PMID 11875433, 17287358, 17330950, 17563356, 17761666, 18180296, 18407956, 19684113, 19779198, 20702584, 21126336, 21177495 and 1 more
- HBT1 (Hbt1p): S1034 (PhosphoGRID); S363 (PhosphoGRID); S856 (PhosphoGRID); S962 (PhosphoGRID); T368 (PhosphoGRID); T991 (PhosphoGRID); PMID 15665377, 17330950, 18407956, 19779198, 19795423, 19823750, 21126336, 21177495, 17287358, 17563356, 11875433, 20702584

Enzyme: PKP1
